MNXR193424: ferredoxin--NAD(+) oxidoreductase (H(+)-transporting)

Reaction: 2 PMF [side 1] + NADH [side 2] + 2 an oxidized ferredoxin [iron-sulfur] cluster [side 2] = 2 PMF [side 2] + 2 a reduced ferredoxin [iron-sulfur] cluster [side 2] + H(+) [side 2] + NAD(+) [side 2]
Mass and charge balanced. Transport between compartments.
Compounds:
- PMF (MNXM01; mnx:PMF), H, charge 1, SMILES [H+]
- NADH (MNXM10; chebi:57945), C21H27N7O14P2, charge -2, SMILES NC(=O)C1=CN([C@@H]2O[C@H](COP(=O)([O-])OP(=O)([O-])OC[C@H]3O[C@@H](N4C=NC5=C4N=CN=C5N)[C@H](O)[C@@H]3O)[C@@H](O)[C@H]2O)C=CC1
- an oxidized ferredoxin [iron-sulfur] cluster (MNXM178; metacycM:Oxidized-ferredoxins), Fe2S2*8, charge 2, SMILES [*][*][Fe+3]1([*][*])[S-2][Fe+3]([*][*])([*][*])[S-2]1
- a reduced ferredoxin [iron-sulfur] cluster (MNXM169; metacycM:Reduced-ferredoxins), Fe2S2*8, charge 1, SMILES [*][*][Fe+2]1([*][*])[S-2][Fe+3]([*][*])([*][*])[S-2]1
- H(+) (MNXM1; mnx:PROTON), H, charge 1, SMILES [H+]
- NAD(+) (MNXM8; chebi:57540), C21H26N7O14P2, charge -1, SMILES NC(=O)C1=CC=C[N+]([C@@H]2O[C@H](COP(=O)([O-])OP(=O)([O-])OC[C@H]3O[C@@H](N4C=NC5=C4N=CN=C5N)[C@H](O)[C@@H]3O)[C@@H](O)[C@H]2O)=C1
EC numbers: 7.1.1.11 (ferredoxin--NAD(+) oxidoreductase (H(+)-transporting))

The same reaction in each source database:
- MetaCyc RXN-21799: 2 a reduced ferredoxin [iron-sulfur] cluster [inside] + NAD+ [inside] + 3 H+ [inside] = 2 an oxidized ferredoxin [iron-sulfur] cluster [inside] + NADH [inside] + 2 H+ [outside]
